SERPINA6
Organism: Homo sapiens

Complexes listed under this subunit:
- SERPINA6 x2 [PDB; PDB:2vdy, PDB:2vdx, PDB:4c49, PDB:4bb2]